Organism: Mus musculus

Receptors in cell-cell communication lists:
1. Ntrk1 (High affinity nerve growth factor receptor): listed by NicheNet v1; predicted
2. Stx1a (Syntaxin-1A): listed by LIANA mouse consensus
3. Stx3 (Syntaxin-3): listed by LIANA mouse consensus
4. Stx4a: listed by LIANA mouse consensus

Ligand: Txlna
Protein name: Alpha-taxilin